Organism: Mus musculus
Source: CORUM
Purification: coimmunoprecipitation; two hybrid
Reference: PMID 7568177

Subunits (4):
- Lmo2 (LIM domain only 2): Rhombotin-2
- Tal1 (T cell acute lymphocytic leukemia 1): T-cell acute lymphocytic leukemia protein 1 homolog
- Gata1 (GATA binding protein 1): Erythroid transcription factor
- Tcf3 (transcription factor 3): Transcription factor E2-alpha

Complex: Gata1-Tal1-Tcf3-Lmo2 complex
Complexes involving RBTN2, TAL1, and GATA1 (or -2), together with E47, the basic helix-loop-helix heterodimerization partner of TAL1, could be demonstrated. Thus, a molecular link exists between three proteins crucial for erythropoiesis, and the data suggest that variations in amounts of complexes involving RBTN2, TAL1, and GATA1 (or -2) could be important for erythroid differentiation.
Functions: regulation of RNA biosynthetic process; regulation of transcription, DNA-templated; erythrocyte differentiation
